MNXR179334: FORMYLTHFDEFORMYL-RXN

Reaction: (6R)-10-formyltetrahydrofolate = (6S)-5,6,7,8-tetrahydrofolate + formate
Not balanced or not checked.

The same reaction in each source database:
- ModelSEED rxn30670 (FORMYLTHFDEFORMYL-RXN; reac_330): 10-Formyltetrahydrofolate = Formate + Tetrahydrofolate
